MNXR120842: 3'-(hydroxy)phthioceranyl-2'-palmitoyl(stearoyl)-2-O-sulfo-trehalose (hydroxy)phthioceranyltransferase

Reaction: 2 2'-palmitoyl/stearoyl-2-O-sulfo-alpha,alpha-trehalose (MNXM164076) + a mycobacterial sulfolipid (MNXM166799) = 3 a 3'-(hydroxy)phthioceranyl-2'-palmitoyl(stearoyl)-2-O-sulfo-alpha,alpha-trehalose (MNXM164183)
Not balanced or not checked.
EC numbers: 2.3.1.284 (3'-(hydroxy)phthioceranyl-2'-palmitoyl(stearoyl)-2-O-sulfo-trehalose (hydroxy)phthioceranyltransferase)

The same reaction in each source database:
- MetaCyc RXN-17328: 3 a 3'-(hydroxy)phthioceranyl-2'-palmitoyl(stearoyl)-2-O-sulfo-alpha,alpha-trehalose => a mycobacterial sulfolipid + 2 2'-palmitoyl/stearoyl-2-O-sulfo-alpha,alpha-trehalose
